# Ribonuclease HII (rnhB, b0183, UniProt P10442)

Organism: Escherichia coli K-12 MG1655
EC: 3.1.26.4
General function: RNA phosphodiester bond hydrolysis, endonucleolytic
Specific function: Endonuclease that specifically degrades the RNA of RNA-DNA hybrids.

## Gene Ontology
Function: cytoplasm; DNA replication, removal of RNA primer; manganese ion binding; mismatch repair; ribonuclease H2 complex; RNA binding; RNA phosphodiester bond hydrolysis, endonucleolytic; RNA-DNA hybrid ribonuclease activity